Pathway: coenzyme A biosynthesis
Organism: Synechococcus sp. (strain WH7803)

Class: Cofactor biosynthesis

Sub-pathway: CoA from (R)-pantothenate
Step 4 of 5: Phosphopantetheine adenylyltransferase, gene coaD (SynWH7803_1268), UniProt A5GL79, EC 2.7.7.3
  (R)-4'-phosphopantetheine + ATP + H(+) = 3'-dephospho-CoA + diphosphate [RHEA:19801]
  Cofactors: Mg(2+)
  Location: Cytoplasm
  Evidence for the pathway: by sequence model
